Organism: Photorhabdus laumondii subsp. laumondii (strain DSM 15139 / CIP 105565 / TT01) (Photorhabdus luminescens subsp. laumondii)

Sub-pathway: L-methionine from L-homocysteine (MetE route)
Step 1 of 1: 5-methyltetrahydropteroyltriglutamate--homocysteine methyltransferase, gene metE (plu4420), UniProt Q7MZ74, EC 2.1.1.14
  5-methyltetrahydropteroyltri-L-glutamate + L-homocysteine = tetrahydropteroyltri-L-glutamate + L-methionine [RHEA:21196]
  Cofactors: Zn(2+)
  Evidence for the pathway: by sequence model

Sub-pathway: O-succinyl-L-homoserine from L-homoserine
Step 1 of 1: Homoserine O-succinyltransferase, gene metAS (plu4397), UniProt Q7MZ97, EC 2.3.1.46
  L-homoserine + succinyl-CoA = O-succinyl-L-homoserine + CoA [RHEA:22008]
  Location: Cytoplasm
  Evidence for the pathway: by sequence model

Pathway: L-methionine biosynthesis via de novo pathway (amino-acid biosynthesis) in Photorhabdus laumondii subsp. laumondii (strain DSM 15139 / CIP 105565 / TT01) (Photorhabdus luminescens subsp. laumondii).
